Reaction: a dihydroceramide + ATP = a dihydroceramide 1-phosphate + ADP
Not balanced or not checked.
Compounds:
- a dihydroceramide (MNXM1108388; metacycM:CPD3DJ-82), C19H38NO3*, charge 0, SMILES [*]C(=O)N[C@@H](CO)[C@H](O)CCCCCCCCCCCCCCC
- ATP (MNXM3; chebi:30616), C10H12N5O13P3, charge -4, SMILES NC1=NC=NC2=C1N=CN2[C@@H]1O[C@H](COP(=O)([O-])OP(=O)([O-])OP(=O)([O-])[O-])[C@@H](O)[C@H]1O
- a dihydroceramide 1-phosphate (MNXM20960; metacycM:Plant-Ceramide-Phosphate), C19H37NO6P*, charge -2, SMILES [*]C(=O)N[C@@H](COP(=O)([O-])[O-])[C@H](O)CCCCCCCCCCCCCCC
- ADP (MNXM40333; chebi:456216), C10H12N5O10P2, charge -3, SMILES NC1=NC=NC2=C1N=CN2[C@@H]1O[C@H](COP(=O)([O-])OP(=O)([O-])[O-])[C@@H](O)[C@H]1O

The same reaction in each source database:
- MetaCyc: a dihydroceramide + ATP => a dihydroceramide 1-phosphate + ADP + H+

Names: ceramide kinase
EC numbers: 2.7.1.138 (ceramide kinase)
Source identifiers: MetaCyc RXN-7799
MetaNetX MNXR122040
